# receptor
Organism: Homo sapiens
Source: ICELLNET complex, role

Members (472):
ABCA1, ACKR1, ACKR2, ACKR3, ACKR4, ACVR1, ACVR1B, ACVR1C, ACVR2A, ACVR2B, ACVRL1, ADCYAP1R1, ADGRA2, ADGRB1, ADGRB2, ADGRB3, ADGRE5, ADGRG1, ADGRG6, ADGRL1, ADGRL2, ADGRL3, AGTR1, AGTR2, ALCAM, ALK, AMFR, AMHR2, APLNR, AR, AVPR1A, AVPR1B, AVPR2, AXL, BCAM, BMPR1A, BMPR1B, BMPR2, BRS3, C3AR1, C5AR1, C5AR2, CADM1, CADM3, CADM4, CALCR, CALCRL, CCKBR, CCR1, CCR10
CCR2, CCR3, CCR4, CCR5, CCR6, CCR7, CCR8, CCR9, CCRL2, CD160, CD177, CD1D, CD2, CD200R1, CD209, CD22, CD226, CD244, CD248, CD27, CD28, CD320, CD33, CD36, CD38, CD4, CD40, CD44, CD46, CD47, CD5, CD55, CD63, CD69, CD72, CD74, CD80, CD84, CD8A, CD9, CD93, CD96, CDH2, CEACAM1, CEACAM5, CEACAM6, CEACAM8, CELSR2, CELSR3, CHL1
CLEC14A, CMKLR1, CMKLR2, CNTFR, COL13A1, CR1, CR2, CRLF2, CRTAM, CSF1R, CSF2RA, CSF2RB, CSF3R, CSPG4, CTLA4, CX3CR1, CXADR, CXCR1, CXCR2, CXCR3, CXCR4, CXCR5, CXCR6, DCBLD2, DCC, DDR1, DDR2, DIP2A, DSCAM, DSG1, DSG2, DSG3, DSG4, EDA2R, EDAR, EDNRA, EDNRB, EGFR, ENO1, EPHA1, EPHA2, EPHA3, EPHA4, EPHA5, EPHA7, EPHA8, EPHB1, EPHB2, EPHB3, EPHB4
EPHB6, EPOR, ERBB2, ERBB3, ERBB4, ESAM, F11R, FAS, FCGR2B, FCGR3B, FGFR1, FGFR2, FGFR3, FGFR4, FGFRL1, FLT1, FLT3, FLT4, FPR1, FPR2, FPR3, FZD1, FZD10, FZD2, FZD3, FZD4, FZD5, FZD6, FZD7, FZD8, FZD9, GALR2, GALR3, GFRA1, GFRA2, GFRA3, GFRA4, GFRAL, GHR, GPR37, GPR37L1, GPR75, GRPR, GUCY2C, HAVCR1, HAVCR2, HCST, HRH4, ICAM3, ICOS
IFNAR1, IFNAR2, IFNGR1, IFNGR2, IFNLR1, IGDCC3, IGDCC4, IGF1R, IGF2R, IL10RA, IL10RB, IL11RA, IL12RB1, IL12RB2, IL13RA1, IL13RA2, IL15RA, IL17RA, IL17RB, IL17RC, IL17RE, IL18R1, IL18RAP, IL1R1, IL1R2, IL1RAP, IL1RAPL1, IL1RAPL2, IL1RL1, IL1RL2, IL20RA, IL20RB, IL21R, IL22RA1, IL22RA2, IL23R, IL27RA, IL2RA, IL2RB, IL2RG, IL31RA, IL3RA, IL4R, IL5RA, IL6R, IL6ST, IL7R, IL9R, INSR, ISLR2
ITGA1, ITGA10, ITGA11, ITGA2, ITGA2B, ITGA3, ITGA4, ITGA5, ITGA6, ITGA7, ITGA8, ITGA9, ITGAD, ITGAE, ITGAL, ITGAM, ITGAV, ITGAX, ITGB1, ITGB2, ITGB3, ITGB5, ITGB6, ITGB7, JAM2, JAM3, KDR, KIR2DL1, KIR2DL2, KIR2DL3, KIR2DL4, KIR2DL5A, KIR2DL5B, KIR2DS1, KIR2DS2, KIR2DS4, KIR3DL1, KIR3DL2, KIR3DL3, KIR3DS1, KISS1R, KIT, KLRB1, KLRC1, KLRC2, KLRD1, KLRF1, KLRF2, KLRG1, KLRK1
KREMEN1, L1CAM, LAG3, LAIR1, LDLR, LEPR, LGALS1, LGR4, LGR5, LGR6, LIFR, LILRA4, LILRB1, LILRB2, LILRB4, LMBR1L, LRP1, LRP2, LRP4, LRP5, LRP6, LRP8, LSR, LTBR, LTK, LY9, MCAM, MERTK, MET, MFRP, MPL, MPZL1, MRGPRX2, MST1R, MUC1, NCR2, NCR3, NECTIN1, NECTIN3, NEO1, NGFR, NMBR, NOTCH1, NOTCH2, NOTCH3, NOTCH4, NRCAM, NRP1, NRP2, NRXN1
NTRK1, OLR1, OSMR, OXTR, PDCD1, PDGFRA, PDGFRB, PDPN, PIGR, PILRA, PITPNM3, PLAUR, PLG, PLGRKT, PLSCR1, PLSCR4, PLXDC1, PLXDC2, PLXNA1, PLXNA2, PLXNA3, PLXNA4, PLXNB1, PLXNB2, PLXNB3, PLXNC1, PLXND1, PRLR, PRTG, PTCH1, PTCH2, PTH1R, PTH2R, PTPRA, PTPRC, PTPRD, PTPRF, PTPRJ, PTPRK, PTPRM, PTPRS, PTPRT, PTPRU, PTPRZ1, PVR, PVRIG, RAMP1, RAMP2, RAMP3, RECK
RET, ROBO1, ROBO2, ROBO4, ROR1, ROR2, SCARB1, SCD5, SCTR, SDC1, SDC2, SDC4, SELE, SELL, SELP, SIGIRR, SIGLEC10, SIGLEC5, SIRPA, SIRPG, SLAMF1, SLAMF6, SMOC2, SORCS3, SORL1, SORT1, SPN, STX1A, STX3, STX4, TEK, TGFBR1, TGFBR2, TGFBR3, TIE1, TIGIT, TLR2, TLR4, TLR5, TLR6, TLR8, TMIGD2, TNFRSF10A, TNFRSF10B, TNFRSF10C, TNFRSF10D, TNFRSF11A, TNFRSF11B, TNFRSF12A, TNFRSF13B
TNFRSF13C, TNFRSF14, TNFRSF17, TNFRSF18, TNFRSF1A, TNFRSF1B, TNFRSF21, TNFRSF25, TNFRSF4, TNFRSF6B, TNFRSF8, TNFRSF9, TYRO3, UNC5C, VASN, VIPR1, VIPR2, VLDLR, VSIR, VTCN1, WIF1, XCR1